ps_BS (cpd11455) in ModelSEED biochemistry

formula C8H11NO10PR2, charge -1, mass 313.0; SMILES *C(=O)OCC(COP(=O)([O-])OC[C@H]([NH3+])C(=O)[O-])OC(*)=O

Synonyms: 1,2-Diacyl-sn-glycerol 3-phospho-L-serine; 3-O-sn-Phosphatidyl-L-serine; L-1-Phosphatidylserine; O3-Phosphatidyl-L-serine; Phosphatidyl-L-serine; Phosphatidylserine; phosphatidylserine (B. subtilis); phosphatidylserine, yeast-specific

KEGG C02737; BiGG ps_BS

Formed in:
- L-Serine + 0.01 CDP-diacylglycerol <=> CMP + H+ + 0.01 ps_BS (rxn05281)
- L-Serine + CDP-diacylglycerol <=> CMP + H+ + ps_BS (rxn06044, EC 2.7.8.8)
- L-Serine + Phosphatidylethanolamine <=> Aminoethanol + ps_BS (rxn07254, EC 2.7.8.29)
- L-Serine + Lecithin <=> Choline + ps_BS (rxn07255)
- ps_BS [inside] <=> ps_BS [outside] (rxn09703)
- L-Serine + 0.02 CDP-diacylglycerol <=> CMP + H+ + 0.02 ps_BS (rxn13816)
- Acyl-CoA + 1-Acyl-sn-glycero-3-phosphoserine <=> CoA + ps_BS (rxn15903, EC 2.3.1.-)
Consumed in:
- 0.01 ps_BS <=> CO2 + 0.01 Phosphatidylethanolamine (rxn05273)
- H+ + ps_BS <=> CO2 + Phosphatidylethanolamine (rxn06090, EC 4.1.1.65)
- H2O + ps_BS <=> Carboxylic acid + 2-Acyl-sn-glycero-3-phosphoserine (rxn06562, EC 3.1.1.32)
- 0.005603 Ergosterol + 3.2e-05 Lanosterol + 0.000114 Fecosterol + 1.5e-05 Zymosterol + 0.000125 5,7,22,24(28)-Ergostatetraenol + 0.000373 ps_BS + 0.000697 Phosphatidylethanolamine + 0.002884 Lecithin + 0.000781 Triglyceride + 0.001531 1-Phosphatidyl-myo-inositol + 9.6e-05 Episterol + 5.6e-05 4,4-dimethylzymosterol + 0.000812 ergosterol-ester + 6.6e-05 inositol-mannose-P-inositol-P-D-ceramide + 0.000351 inositol-mannose-P-inositol-P-P-ceramide + 0.000206 acyl-acid <=> lipids (rxn12877)
- 0.005155 Ergosterol + 7.4e-05 Lanosterol + 6.8e-05 Fecosterol + 1.5e-05 Zymosterol + 0.000167 5,7,22,24(28)-Ergostatetraenol + 0.000302 ps_BS + 8.3e-05 Phosphatidylethanolamine + 0.00166 Lecithin + 0.003618 Triglyceride + 0.001656 1-Phosphatidyl-myo-inositol + 6.2e-05 Episterol + 4.6e-05 4,4-dimethylzymosterol + 0.004632 ergosterol-ester + 9e-06 inositol-mannose-P-inositol-P-D-ceramide + 7.5e-05 inositol-mannose-P-inositol-P-P-ceramide + 0.000723 acyl-acid <=> lipids (rxn13038)
- 0.02 ps_BS <=> CO2 + 0.02 Phosphatidylethanolamine (rxn13894)
- H2O + ps_BS <=> 2-Acyl-sn-glycero-3-phosphoserine + Fatty acid (rxn39440)